Altered, retinal layer structure
Key event 1877, AOP-Wiki

Level of organisation: Tissue
Organ: eye
Component: process retina layer formation (GO:0010842), object retina (UBERON:0000966), action morphological change
Upstream events: Decreased, Triiodothyronine (T3)
Downstream events: Altered, Visual function
Taxa (evidence): zebrafish (high)
Life stages: Embryo (high), Larvae (high)
Sex: Unspecific (moderate)

Part of:
- Thyroperoxidase inhibition leading to altered visual function via altered retinal layer structure (AOP 363, as key event)

How it works:
The anatomy and histology of the eye are highly conserved among vertebrates. The cornea and lens refract and focus light onto the posterior chamber of the eye, the vitreous cavity, which is covered by the retina. The retina consists of three specialised layers of cells, the outermost of which is formed by photoreceptors that absorb light and transmit the subsequent neural signal to the innermost layers, which consist of neurons specialised in processing and transmitting this neural signal (Wässle and Riemann, 1978; Cameron and Carney, 2000 ; Rockhill et al, 2000; Fadool, 2003). The neurons of the innermost layer converge to form the optic nerve, which transmits visual information to the brain (Gestri et al., 2012). The retina has different types of photoreceptors, the cones, which are responsible for colour vision, and the rods, which enable vision in the dark or in very low light conditions. In adults, cones are distributed in the retina in a precise and very regular arrangement, forming a photoreceptor mosaic. The precise spatiotemporal pattern of maturation of cones may affect the organization of this mosaic, and THs appear to play a role in the coordination of this maturation process (Suzuki et al., 2013). In the fish retina, this arrangement is most evident in the outer nuclear layer where the position of each cone subtype is precisely arranged relative to the others (Fadool, 2003; Robinson et al., 1993) resulting in a highly ordered crystalline-like mosaic.
The retinal pigment epithelium (RPE) is important to maintain a healthy and functional retina (Strauss 2005). The strong connection between the RPE cells with the tight junction, creates a blood-retinal barrier to mediate the directional transport of ions, water and nutrients while removing waste products. Another key function of the RPE is to absorb excess light energy to protect the neural retina from phototoxicity (Plafker 2012). Phagocytosis of spilled photoreceptor outer segments (Lister 2002) is another function of the RPE to maintain balanced photoreceptor growth, which is important for their physiological function.
Studies that detect and measure altered retinal layer structure after exposure to THs or endocrine disruptors show, for example, altered cone cell number (Allison et al., 2006; Houbrechts et al., 2016; Vancamp et al., 2019), altered retinal cell number (Dong et al., 2014), or a general alteration of retinal morphology (Gamborino et al., 2001; Houbrechts et al., 2016; Komoike et al., 2013; Li et al., 2012; Reider & Connaughton, 2014), alteration of the RPE (Baumann et al., 2016), abnormal cone differentiation (Duval & Allison, 2018; Suzuki et al., 2013; Viets et al., 2016) or prevention of the opsin switch (Gan & Flamarique, 2010; Raine & Hawryshyn, 2009). Especially the TH receptor TRβ seems to be a key regulator by determining the expression of photoreceptor development in the retina (Ng et al., 2010; Suzuki et al., 2013; Deveau et al., 2019, 2020).

How it is measured or detected:
For assessment of eye structure and layers, mostly simple morphometric analyses based on histological sections are sufficient. This can either be electron microscopy for subcellular changes, or normal light microscopy for cellular changes. Specific antibody staining might help to identify the different retinal layers and photoreceptor types, but usually, they are easily distinguishable by normal histological staining (e.g. HE staining).
Measurement of cell layer diameter is the most popular and simple method to assess changes in eye structure and layers. Moreover, measurement of the pigmentation grade of the retinal pigment epithelium can be used to assess structural changes. Moreover, semi-quantitative assessment of severity grades of morphological changes can be assessed.
(reviewed in Chen 2020)

Taxonomic applicability:
Taxonomic applicability: In general, the eye structure is very conserved among vertebrates, but some differences exist with regard to shape and expression of the different retinal layers. Fig. 1 (from Richardson 2012) demonstrates the histology of the human vs the zebrafish eye. As in humans, the mature zebrafish retina consists of three nuclear layers separated by two plexiform layers. The photoreceptor rod and cone nuclei are located in the outer nuclear layer; the amacrine, horizontal, and Müller glial cell bodies are found in the inner nuclear layer and the ganglion cell bodies are placed in the ganglion cell layer. The plexiform layers connect these layers. In contrast to zebrafish, the human retina lacks UV-sensitive cones.
Other structural differences between species are mostly related to their lifestyle (e.g. nocturnal vs diurnal) (Bibliowicz 2011) and cannot be generalized for specific vertebrate classes.
Life-stage applicability: Eye structure differs between life stages, as the different retinal layers do not develop at the same time and the eye itself grows with the organism. Eye development in zebrafish closely resembles the one in humans and other vertebrates. The eye develops from three different embryological tissues that form the specific structures of the eye, starting with the optic vesicle at 16 hpf, which further develops into the two-layered optic cup composed of the retinal neuroepithelium and pigmented epithelium until 20 hpf. Lens development begins as a lens placode that forms a solid lens mass by 22 hpf. Afterwards, the neuroectodermal layers of the optic vesicle invaginate ventrally by 24 hpf. By 48 hpf, zebrafish eye morphogenesis is almost complete with only retinal neurogenesis continuing. Retinal pigment epithelium flattening and final differentiation occurs around 27 hpf (Moreno-Marmol and others 2018). By 60 hpf, the different layers of the retina can be distinguished (Morris and Fadool 2005; Schmitt and Dowling 1999). Thereafter, further differentiation and maturation of the layers and cell types continues (Raymond and others 1995). For example, rods continue to mature until around 20 dpf (Morris and Fadool 2005). Impacts on retinal layer structure have been reported at 48, 66, 72, 96 and 120 hpf during zebrafish embryo-eleutheroembryo development (Baumann and others 2016; Komoike and others 2013; Reider and Connaughton 2014). Since the term 'eleutheroembryo' (stage starting at hatching and ending with free-feeding) is not available, the terms 'embryo' and 'larvae' were selected to reflect this.
Sex applicability: Zebrafish are undifferentiated gonochorists since both sexes initially develop an immature ovary (Maack and Segner, 2003). Immature ovary development progresses until approximately the onset of the third week. Later, in female fish immature ovaries continue to develop further, while male fish undergo transformation of ovaries into testes. Final transformation into testes varies among male individuals, however finishes usually around 6 weeks post fertilization. Effects on retinal layers during early development are therefore expected to be independent of sex.
At later life stages, however, sex dependency cannot be excluded. Sexual dimorphism of eye sclera surface exposure has been recently discovered (Danel et al. 2018; Danel et al., 2020). Danel et al. (2020) also found that women have rounder eye fissures and brighter irises compared to men. Maekawa et al. (2010) observed eye abnormalities such as microphthalmia and cataract in female mice but not in male mice when the fatty acid composition of the diet was changed during gestation. The authors hypothesized that this was due to differences in lipid metabolism. This suggests that effects of other factors on eye structure could also be sex- dependent in vertebrates.
Evidence for perturbation by stressor: Multiple studies demonstrate that eye development and its resulting structure can be disrupted by different stressors (reviewed for example by Chen 2020).

References:
Allison, W. T., Dann, S. G., Veldhoen, K. M., & Hawryshyn, C. W. (2006). Degeneration and regeneration of ultraviolet cone photoreceptors during development in rainbow trout. Journal of Comparative Neurology, 499(5), 702–715. https://doi.org/10.1002/cne.21164
Ali S, Champagne DL, Richardson MK. Behavioral profiling of zebrafish embryos exposed to a panel of 60 water-soluble compounds. Behav Brain Res. 2012;228(2):272-283. doi:10.1016/j.bbr.2011.11.020
Baumann, L., Ros, A., Rehberger, K., Neuhauss, S. C. F., & Segner, H. (2016). Thyroid disruption in zebrafish (Danio rerio) larvae: Different molecular response patterns lead to impaired eye development and visual functions.Aquatic Toxicology, 172, 44–55. https://doi.org/10.1016/j.aquatox.2015.12.015
Baumann, L., Segner, H., Ros, A., Knapen, D., & Vergauwen, L. (2019). Thyroid Hormone Disruptors Interfere with Molecular Pathways of Eye Development and Function in Zebrafish. International Journal of Molecular Sciences, 20(7), 1543. https://doi.org/10.3390/ijms20071543
Bibliowicz J, Tittle RK, Gross JM. Toward a Better Understanding of Human Eye Disease: Insights from the Zebrafish, Danio Rerio. Vol 100.; 2011. doi:10.1016/B978-0-12-384878-9.00007-8
Cameron, D.A., Carney, L.H., 2000. Cell mosaic patterns in the native and regenerated inner retina of zebrafish: implications for retinal assembly. J. Comp. Neurol. 416, 356–367.
Danel DP, Wacewicz S, Kleisner K, Lewandowski Z, Kret ME, Zywiczynski P, Perea-Garcia JO. 2020. Sex differences in ocular morphology in Caucasian people: a dubious role of sexual selection in the evolution of sexual dimorphism of the human eye. Behavioral Ecology and Sociobiology 74(10).
Danel DP, Wacewicz S, Lewandowski Z, Zywiczynski P, Perea-Garcia JO. 2018. Humans do not perceive conspecifics with a greater exposed sclera as more trustworthy: a preliminary cross-ethnic study of the function of the overexposed human sclera. Acta Ethologica 21(3):203-208.
Dong, W., Macaulay, L. J., Kwok, K. W., Hinton, D. E., Ferguson, P. L., & Stapleton, H. M. (2014). The PBDE metabolite 6-OH-BDE 47 affects melanin pigmentation and THRβMRNA expression in the eye of zebrafish embryos. Endocrine Disruptors, 2(1), e969072. https://doi.org/10.4161/23273739.2014.969072
Duval, M. G., & Allison, W. T. (2018). Photoreceptor progenitors depend upon coordination of gdf6a, thrβ, and tbx2b to generate precise populations of cone photoreceptor subtypes. Investigative Ophthalmology and Visual Science, 59(15), 6089–6101. https://doi.org/10.1167/iovs.18-24461
Fadool, J.M., 2003. Development of a rod photoreceptor mosaic revealed in transgenic zebrafish. Dev. Biol. 258, 277–290.
Gamborino, M. J., Sevilla-Romero, E., Muñoz, A., Hernández-Yago, J., Renau-Piqueras, J., & Pinazo-Durán, M. D. (2001). Role of thyroid hormone in craniofacial and eye development using a rat model. Ophthalmic Research,33(5), 283–291. https://doi.org/10.1159/000055682
Gan, K. J., & Flamarique, I. N. (2010). Thyroid hormone accelerates opsin expression during early photoreceptor differentiation and induces opsin switching in differentiated TRα-expressing cones of the salmonid retina. Developmental Dynamics, 239(10), 2700–2713. https://doi.org/10.1002/dvdy.22392
Gestri, G., Link, B. A., & Neuhauss, S. C. (2012). The visual system of zebrafish and its use to model
Houbrechts, A. M., Vergauwen, L., Bagci, E., Van houcke, J., Heijlen, M., Kulemeka, B., Hyde, D. R., Knapen, D., & Darras, V. M. (2016). Deiodinase knockdown affects zebrafish eye development at the level of gene expression, morphology and function. Molecular and Cellular Endocrinology, 424, 81–93. https://doi.org/10.1016/j.mce.2016.01.018
Komoike, Y., Matsuoka, M., & Kosaki, K. (2013). Potential teratogenicity of methimazole: Exposure of zebrafish embryos to methimazole causes similar developmental anomalies to human methimazole embryopathy. Birth Defects Research Part B - Developmental and Reproductive Toxicology, 98(3), 222–229. https://doi.org/10.1002/bdrb.21057
Li, Z., Ptak, D., Zhang, L., Walls, E. K., Zhong, W., & Leung, Y. F. (2012). Phenylthiourea specifically reduces zebrafish eye size. PLoS ONE,7(6), 1–14. https://doi.org/10.1371/journal.pone.0040132
Lister JA. Development of pigment cells in the zebrafish embryo. Microsc Res Tech. 2002;58(6):435-441. doi:10.1002/jemt.10161
Moreno-Marmol T, Cavodeassi F, Bovolenta P. 2018. Setting Eyes on the Retinal Pigment Epithelium. Frontiers in Cell and Developmental Biology 6.
Morris AC, Fadool JM. 2005. Studying rod photoreceptor development in zebrafish. Physiology & Behavior 86(3):306-313.
Plafker SM, O'Mealey GB, Szweda LI. Mechanisms for countering oxidative stress and damage in retinal pigment epithelium. Int Rev Cell Mol Biol. 2012;298:135-77. doi: 10.1016/B978-0-12-394309-5.00004-3. PMID: 22878106; PMCID: PMC3564215.
Raine, J. C., & Hawryshyn, C. W. (2009). Changes in thyroid hormone reception precede SWS1 opsin downregulation in trout retina. Journal of Experimental Biology, 212(17), 2781–2786. https://doi.org/10.1242/jeb.030866
Raymond PA, Barthel LK, Curran GA. 1995. DEVELOPMENTAL PATTERNING OF ROD AND CONE PHOTORECEPTORS IN EMBRYONIC ZEBRAFISH. Journal of Comparative Neurology 359(4):537-550.
Reider, M., & Connaughton, V. P. (2014). Effects of low-dose embryonic thyroid disruption and rearing temperature on the development of the eye and retina in zebrafish. Birth Defects Research. Part B, Developmental and Reproductive Toxicology, 101(5), 347–354. https://doi.org/10.1002/bdrb.21118
Rockhill, R.L., Euler, T., Masland, R.H., 2000. Spatial order within but not between types of retinal neurons. Proc. Natl. Acad. Sci. USA 97, 2303–2307.
Schmitt EA, Dowling JE. 1999. Early retinal development in the zebrafish, Danio rerio: Light and electron microscopic analyses. Journal of Comparative Neurology 404(4):515-536.
Suzuki, S. C., Bleckert, A., Williams, P. R., Takechi, M., Kawamura, S., & Wong, R. O. L. (2013). Cone photoreceptor types in zebrafish are generated by symmetric terminal divisions of dedicated precursors. Proceedings of the National Academy of Sciences, 110(37), 15109 LP – 15114.https://doi.org/10.1073/pnas.1303551110
Strauss O. The retinal pigment epithelium in visual function. Physiol Rev. 2005 Jul;85(3):845-81. doi: 10.1152/physrev.00021.2004. PMID: 15987797.
Vancamp, P., Bourgeois, N. M. A., Houbrechts, A. M., & Darras, V. M. (2019). Knockdown of the thyroid hormone transporter MCT8 in chicken retinal precursor cells hampers early retinal development and results in a shift towards more UV/blue cones at the expense of green/red cones. Experimental Eye Research, 178(September 2018), 135–147. https://doi.org/10.1016/j.exer.2018.09.018
Viets, K., Eldred, K. C., & Johnston, R. J. (2016). Mechanisms of Photoreceptor Patterning in Vertebrates and Invertebrates. Trends in Genetics, 32(10), 638–659. https://doi.org/10.1016/j.tig.2016.07.004
Wässle, H., Riemann, H.J., 1978. The mosaic of nerve cells in the mammalian retina. Proc. R. Soc. London B Biol. Sci. 200, 441–461.